One subsystem of papla-GEM, a genome-scale metabolic model of Papiliotrema laurentii: 17 reactions and 14 genes.

1. NAD diphosphatase, EC 3.6.1.22
   H2O + NAD => AMP + 2 H+ + NMN  (peroxisome)
   Genes: PAPLA_00359

2. NAD nucleosidase nuclear, EC 3.5.1.-
   H2O + NAD => ADP-ribose + H+ + nicotinamide  (nucleus)
   Genes: PAPLA_01294 or PAPLA_06388

3. NAPRtase, EC 6.3.4.21
   H+ + nicotinate + PRPP => diphosphate + nicotinic acid D-ribonucleotide  (mitochondrion)
   Genes: PAPLA_02949

4. nicotinamidase, EC 3.5.1.19
   H2O + nicotinamide => ammonium + nicotinate  (cytoplasm)
   Genes: PAPLA_05350

5. NAPRtase, EC 6.3.4.21
   H+ + nicotinate + PRPP => diphosphate + nicotinic acid D-ribonucleotide  (cytoplasm)
   Genes: PAPLA_02949

6. nicotinate-nucleotide adenylyltransferase, EC 2.7.7.1, 2.7.7.18
   ATP + H+ + nicotinic acid D-ribonucleotide => deamido-NAD(+) + diphosphate  (cytoplasm)
   Genes: PAPLA_05907

7. NAD synthase, EC 6.3.5.1
   ATP + deamido-NAD(+) + H2O + L-glutamine => AMP + diphosphate + H+ + L-glutamate + NAD  (cytoplasm)

8. nicotinamide-nucleotide adenylyltransferase, EC 2.7.7.1, 2.7.7.18
   ATP + H+ + NMN => diphosphate + NAD  (cytoplasm)
   Genes: PAPLA_05907

9. nicotinamide-nucleotide adenylyltransferase, EC 2.7.7.1, 2.7.7.18
   ATP + H+ + NMN => diphosphate + NAD  (nucleus)
   Genes: PAPLA_05907

10. nicotinate-nucleotide diphosphorylase (carboxylating), EC 2.4.2.19
   2 H+ + PRPP + quinolinate => CO2 + diphosphate + nicotinic acid D-ribonucleotide  (cytoplasm)
   Genes: PAPLA_03379

11. nicotinate-nucleotide diphosphorylase (carboxylating), EC 2.4.2.19
   2 H+ + PRPP + quinolinate => CO2 + diphosphate + nicotinic acid D-ribonucleotide  (mitochondrion)
   Genes: PAPLA_03379

12. NAD kinase, EC 2.7.1.23, 2.7.1.86
   ATP + NAD => ADP + H+ + NADP(+)  (cytoplasm)
   Genes: PAPLA_01032

13. succinate-semialdehyde dehydrogenase (NADP), EC 1.2.1.16
   H2O + NADP(+) + succinic semialdehyde => 2 H+ + NADPH + succinate  (cytoplasm)
   Genes: PAPLA_00036 or PAPLA_01760 or PAPLA_02435 or PAPLA_04152 or PAPLA_04722 or PAPLA_05667

14. NAD kinase, EC 2.7.1.23, 2.7.1.86
   ATP + NAD => ADP + H+ + NADP(+)  (mitochondrion)
   Genes: PAPLA_01032

15. NADH kinase, EC 2.7.1.23, 2.7.1.86
   ATP + NADH => ADP + H+ + NADPH  (cytoplasm)
   Genes: PAPLA_01032

16. NADH kinase mitochondrial, EC 2.7.1.23, 2.7.1.86
   ATP + NADH => ADP + H+ + NADPH  (mitochondrion)
   Genes: PAPLA_01032

17. NAD synthase, EC 6.3.5.1
   ATP + deamido-NAD(+) + H2O + L-glutamine <=> AMP + diphosphate + H+ + L-glutamate + NAD  (nucleus)

Genes: PAPLA_00359, PAPLA_01294, PAPLA_06388, PAPLA_02949, PAPLA_05350, PAPLA_05907, PAPLA_03379, PAPLA_00036, PAPLA_01760, PAPLA_02435, PAPLA_04152, PAPLA_04722, PAPLA_05667, PAPLA_01032

Subsystem: Nicotinate and nicotinamide metabolism